Adcyap1r1 (MGI:MGI:108449)
GO-CAM causal activity model. Organism: Mus musculus.

Annotated activities:
- Adcyap1r1 has G protein-coupled receptor activity [PMID 9729410]
- Adcyap1r1 acts causally upstream of or within G protein-coupled receptor signaling pathway [PMID 9729410]
- Adcyap1r1 has protein binding; input Sphkap [PMID 22084075]
- Adcyap1r1 has vasoactive intestinal polypeptide receptor activity [PMID 9729410]
Other statements:
- Adcyap1r1 (part of signaling receptor complex) [PMID 23382219]